# The Bis-Triazolyl Diguanosine Derivative Channel-forming (TDG) Family (TC 1.D.62)

Transporter Classification Database family. Class 1: Channels/Pores; subclass 1.D: Non-Ribosomally Synthesized Channels.

Detailed procedures for the synthesis and ion-channel activity measurements of four diguanosine derivatives, each made up of two guanosine moieties separated by a covalent linker (e.g., PEG) have been reported (Kumar et al. 2016). The procedure requires the preparation of guanosine azide and guanosine alkine building blocks, as well as the preparation of four distinct synthetic linkers, each containing either two alkynes or two azides. The diguanosine derivatives were synthesized using a 'one-pot' modular synthetic approach based on Cu(I)-catalyzed azide and alkyne cycloaddition. The ion-channel activity of these diguanosine derivatives for the transport of ions across phospholipid bilayers was investigated using voltage-clamp experiments. Ion-channel activities in the presence of different cations (e.g., Na+, K+ and Cs+) and the inhibition of the activities using the nucleobase cytosine were characterized (Kumar et al. 2016).